Linked signaling of astroglial dopamine receptors and d-serine release modulate synaptic transmission and affective-cognitive brain functions
From synaptic gatekeepers to affective-cognitive modulators: The astrocyte D1 receptor–d-serine axis in the prefrontal cortex. Li-Pao Fang, et al. Acta Pharm Sin B. 2025 Sep;15(9). PMC12491675, F1

Linked signaling of astroglial dopamine receptors and d-serine release modulate synaptic transmission and affective-cognitive brain functions. Astrocytic dopamine D1 receptor (DRD1) signaling precisely regulates extracellular levels of the NMDA receptor co-agonist d-serine by modulating its synthesis and release. Activation of DRD1 controls the expression of both vesicular and non-vesicular d-serine release machinery, while the activity of nitric oxide synthase 2 (NOS2) acts as a negative regulator of d-serine synthesis by inhibiting serine racemase. When d-serine synthesis and release are upregulated, elevated extracellular d-serine enhances glutamatergic transmission and NMDAR-dependent plasticity, leading to anxiolytic effects but also cognitive deficits. It will be exciting to explore how the abundant purinergic signaling within the central nervous system interacts with this pathway
